D-galactonate degradation in Escherichia coli (strain K12 / MC4100 / BW2952)

Class: Carbohydrate acid metabolism

Sub-pathway: D-glyceraldehyde 3-phosphate and pyruvate from D-galactonate
Step 1 of 3: D-galactonate dehydratase, gene dgoD (BWG_3382), UniProt C4ZYW9, EC 4.2.1.6
  D-galactonate = 2-dehydro-3-deoxy-D-galactonate + H2O [RHEA:18649]
  Cofactors: Mg(2+)
  Function: Catalyzes the dehydration of D-galactonate to 2-keto-3-deoxy-D-galactonate.
  Evidence for the pathway: by sequence model
